Complex: ACTB-CAP1-CFL1 complex
Species: Homo sapiens
Database: CORUM
Description: As well as full-length CAP1, both CAP1-NT and CAP1-CT enhanced cofilin-induced acceleration of F-actin turnover, whereas their effect was only marginally visible in the absence of cofilin. Localization experiments in fibroblasts demonstrated that CAP1-NT is primarily responsible for accumulating CAP1 with cofilin and actin in dynamic peripheral regions of spreading cells.
Synonyms: Cofilin-actin-CAP1 complex
Functions: actin cytoskeleton; actin cytoskeleton organization; cell motility
Purification: pull down
Reference: PMID 11950878

Subunits (3):
- ACTB (actin beta): Actin, cytoplasmic 1
- CAP1 (cyclase associated actin cytoskeleton regulatory protein 1): Adenylyl cyclase-associated protein 1
- CFL1 (cofilin 1): Cofilin-1
